Organism: Actinobacillus pleuropneumoniae serotype 7 (strain AP76)

Sub-pathway: orotate from (S)-dihydroorotate (quinone route)
Step 1 of 1: Dihydroorotate dehydrogenase (quinone), gene pyrD (APP7_0835), UniProt B3H1B5, EC 1.3.5.2
  (S)-dihydroorotate + a quinone = orotate + a quinol [RHEA:30187]
  Cofactors: FMN
  Location: Cell membrane; Peripheral membrane protein
  Evidence for the pathway: by sequence model

Sub-pathway: UMP from orotate
Step 1 of 2: Orotate phosphoribosyltransferase, gene pyrE (APP7_0323), UniProt B3H0G3, EC 2.4.2.10
  orotidine 5'-phosphate + diphosphate = orotate + 5-phospho-alpha-D-ribose 1-diphosphate [RHEA:10380]
  Cofactors: Mg(2+)
  Function: Catalyzes the transfer of a ribosyl phosphate group from 5-phosphoribose 1-diphosphate to orotate, leading to the formation of orotidine monophosphate (OMP).
  Evidence for the pathway: by sequence model
Step 2 of 2: Orotidine 5'-phosphate decarboxylase, gene pyrF (APP7_0779), UniProt B3GXH2, EC 4.1.1.23
  orotidine 5'-phosphate + H(+) = UMP + CO2 [RHEA:11596]
  Function: Catalyzes the decarboxylation of orotidine 5'-monophosphate (OMP) to uridine 5'-monophosphate (UMP).
  Evidence for the pathway: by sequence model

Pathway: UMP biosynthesis via de novo pathway (pyrimidine metabolism) in Actinobacillus pleuropneumoniae serotype 7 (strain AP76).
